Organism: Pseudomonas aeruginosa PAO1
Source: PAMDB

## Proteins
GDP-mannose 4,6-dehydratase (gmd, PA5453)

## Metabolites
Hydrogen ion; Water; GDP-α-D-rhamnose; GDP-α-D-mannose; GDP-4-dehydro-6-deoxy-α-D-mannose

Pathway: GDP-D-rhamnose biosynthesis (GDPRHAMSYN-PWY)